Target: CLDN17
Organism: Homo sapiens
Identifier: P56750
Protein name: Claudin-17

Regulation collected from pathway and interaction resources:
1. LNX1 (E3 ubiquitin-protein ligase LNX) inhibits CLDN17 [Lit-BM-17, SIGNOR; PMID 22889411]

Intercellular roles and location: intracellular, ion channel, plasma membrane, tight junction, transmembrane, transporter